Ctla2a (MGI:MGI:88554)
GO-CAM causal activity model. Organism: Mus musculus.

Annotated activities:
- Ctla2a acts causally upstream of or within regulation of regulatory T cell differentiation [mutant phenotype: PMID 21245393]
- Ctla2a acts causally upstream of or within negative regulation of inflammatory response [direct assay: PMID 19801522]
- Ctla2a acts causally upstream of or within negative regulation of protein processing (input Ctsl) [mutant phenotype: PMID 19801522]
Other statements:
- Ctla2a (located in dendrite (part of CNS neuron (sensu Vertebrata); part of brain)) [direct assay: PMID 18342295]